Peptidoglycan biosynthesis in Xanthomonas euvesicatoria pv. vesicatoria (strain 85-10) (Xanthomonas campestris pv. vesicatoria)

Class: Cell wall biogenesis

Member: Phospho-N-acetylmuramoyl-pentapeptide-transferase, gene mraY (XCV0828), UniProt Q3BXF4, EC 2.7.8.13
  UDP-N-acetyl-alpha-D-muramoyl-L-alanyl-gamma-D-glutamyl-meso-2,6-diaminopimeloyl-D-alanyl-D-alanine + di-trans,octa-cis-undecaprenyl phosphate = di-trans,octa-cis-undecaprenyl diphospho-N-acetyl-alpha-D-muramoyl-L-alanyl-D-glutamyl-meso-2,6-diaminopimeloyl-D-alanyl-D-alanine + UMP [RHEA:28386]
  Cofactors: Mg(2+)
  Location: Cell inner membrane; Multi-pass membrane protein
  Function: Catalyzes the initial step of the lipid cycle reactions in the biosynthesis of the cell wall peptidoglycan: transfers peptidoglycan precursor phospho-MurNAc-pentapeptide from UDP-MurNAc-pentapeptide onto the lipid carrier undecaprenyl phosphate, yielding undecaprenyl-pyrophosphoryl-MurNAc-pentapeptide, known as lipid I.
  Evidence for the pathway: by sequence model
Member: Biosynthetic peptidoglycan transglycosylase, gene mtgA (XCV3184), UniProt Q3BQP8, EC 2.4.99.28
  [GlcNAc-(1->4)-Mur2Ac(oyl-L-Ala-gamma-D-Glu-L-Lys-D-Ala-D-Ala)](n)-di-trans,octa-cis-undecaprenyl diphosphate + beta-D-GlcNAc-(1->4)-Mur2Ac(oyl-L-Ala-gamma-D-Glu-L-Lys-D-Ala-D-Ala)-di-trans,octa-cis-undecaprenyl diphosphate = [GlcNAc-(1->4)-Mur2Ac(oyl-L-Ala-gamma-D-Glu-L-Lys-D-Ala-D-Ala)](n+1)-di-trans,octa-cis-undecaprenyl diphosphate + di-trans,octa-cis-undecaprenyl diphosphate + H(+) [RHEA:23708]
  Location: Cell inner membrane; Single-pass membrane protein
  Evidence for the pathway: by sequence model
Member: UDP-N-acetylglucosamine 1-carboxyvinyltransferase, gene murA (XCV3110), UniProt Q3BQX2, EC 2.5.1.7
  phosphoenolpyruvate + UDP-N-acetyl-alpha-D-glucosamine = UDP-N-acetyl-3-O-(1-carboxyvinyl)-alpha-D-glucosamine + phosphate [RHEA:18681]
  Location: Cytoplasm
  Function: Cell wall formation. Adds enolpyruvyl to UDP-N-acetylglucosamine.
  Evidence for the pathway: by sequence model
Member: UDP-N-acetylenolpyruvoylglucosamine reductase, gene murB (XCV1834), UniProt Q3BUJ8, EC 1.3.1.98
  UDP-N-acetyl-alpha-D-muramate + NADP(+) = UDP-N-acetyl-3-O-(1-carboxyvinyl)-alpha-D-glucosamine + NADPH + H(+) [RHEA:12248]
  Cofactors: FAD
  Location: Cytoplasm
  Function: Cell wall formation.
  Evidence for the pathway: by sequence model
Member: UDP-N-acetylmuramate--L-alanine ligase, gene murC (XCV0831), UniProt Q3BXF1, EC 6.3.2.8
  UDP-N-acetyl-alpha-D-muramate + L-alanine + ATP = UDP-N-acetyl-alpha-D-muramoyl-L-alanine + ADP + phosphate + H(+) [RHEA:23372]
  Location: Cytoplasm
  Evidence for the pathway: by sequence model
Member: UDP-N-acetylmuramoyl-L-alanine--L-glutamate ligase, gene murD2 (XCV3053), UniProt Q3BR29, EC 6.3.2.53
  UDP-N-acetyl-alpha-D-muramoyl-L-alanine + L-glutamate + ATP = UDP-N-acetyl-alpha-D-muramoyl-L-alanyl-L-glutamate + ADP + phosphate + H(+) [RHEA:58816]
  Location: Cytoplasm
  Evidence for the pathway: by sequence model
Member: UDP-N-acetylglucosamine--N-acetylmuramyl-(pentapeptide) pyrophosphoryl-undecaprenol N-acetylglucosamine transferase, gene murG (XCV0830), UniProt Q3BXF2, EC 2.4.1.227
  di-trans,octa-cis-undecaprenyl diphospho-N-acetyl-alpha-D-muramoyl-L-alanyl-D-glutamyl-meso-2,6-diaminopimeloyl-D-alanyl-D-alanine + UDP-N-acetyl-alpha-D-glucosamine = di-trans,octa-cis-undecaprenyl diphospho-[N-acetyl-alpha-D-glucosaminyl-(1->4)]-N-acetyl-alpha-D-muramoyl-L-alanyl-D-glutamyl-meso-2,6-diaminopimeloyl-D-alanyl-D-alanine + UDP + H(+) [RHEA:31227]
  Location: Cell inner membrane; Peripheral membrane protein; Cytoplasmic side
  Evidence for the pathway: by sequence model
